EC 3.1.3.8: 3-phytase (BRENDA) (part 6 of 16)
Reaction: myo-inositol hexakisphosphate + H2O = 1D-myo-inositol 1,2,4,5,6-pentakisphosphate + phosphate

Vats, P.; Banerjee, U.C. Biochemical characterisation of extracellular phytase (myo-inositol hexakisphosphate phosphohydrolase) from a hyper-producing strain of Aspergillus niger van Teighem (2005), J. Ind. Microbiol. Biotechnol., 32, 141-147.
Organisms: Aspergillus niger
KM: 0.606 mM for myo-inositol hexakisphosphate (pH 2.5, 55°C. The enzyme may be a 3-phytase, EC 3.1.3.8, or a 6-phytase, EC 3.1.3.26. The product of the hydrolysis of myo-inositol hexakisphosphate i.e. myo-inositol 1,2,3,4,5-pentakisphosphate or myo-inositol 1,3,4,5,6-pentakisphosphate has not been identified)
kcat: 300000 s-1 for myo-inositol hexakisphosphate (pH 2.5, 55°C. The enzyme may be a 3-phytase, EC 3.1.3.8, or a 6-phytase, EC 3.1.3.26. The product of the hydrolysis of myo-inositol hexakisphosphate i.e. myo-inositol 1,2,3,4,5-pentakisphosphate or myo-inositol 1,3,4,5,6-pentakisphosphate has not been identified)
Localisation: extracellular (the enzyme may be a 3-phytase, EC 3.1.3.8, or a 6-phytase, EC 3.1.3.26. The product of the hydrolysis of myo-inositol hexakisphosphate i.e. myo-inositol 1,2,3,4,5-pentakisphosphate or myo-inositol 1,3,4,5,6-pentakisphosphate has not been identified)
Subunits: x * 66000, the enzyme may be a 3-phytase, EC 3.1.3.8, or a 6-phytase, EC 3.1.3.26. The product of the hydrolysis of myo-inositol hexakisphosphate i.e. myo-inositol 1,2,3,4,5-pentakisphosphate or myo-inositol 1,3,4,5,6-pentakisphosphate has not been identified, SDS-PAGE
Molecular weight: 66000 Da (x * 66000, the enzyme may be a 3-phytase, EC 3.1.3.8, or a 6-phytase, EC 3.1.3.26. The product of the hydrolysis of myo-inositol hexakisphosphate i.e. myo-inositol 1,2,3,4,5-pentakisphosphate or myo-inositol 1,3,4,5,6-pentakisphosphate has not been identified, SDS-PAGE)
pH optimum: 2-2.5
pH range: 1.5-3 (pH 1.5: about 50% of maximal activity, pH 3.0: about 55% of maximal activity. The enzyme may be a 3-phytase, EC 3.1.3.8, or a 6-phytase, EC 3.1.3.26. The product of the hydrolysis of myo-inositol hexakisphosphate i.e. myo-inositol 1,2,3,4,5-pentakisphosphate or myo-inositol 1,3,4,5,6-pentakisphosphate has not been identified)
Temperature optimum: 52-55 °C
Temperature range: 45-65 °C (45°C: about 65% of maximal activity, 65°C: about 30% of maximal activity. The enzyme may be a 3-phytase, EC 3.1.3.8, or a 6-phytase, EC 3.1.3.26. The product of the hydrolysis of myo-inositol hexakisphosphate i.e. myo-inositol 1,2,3,4,5-pentakisphosphate or myo-inositol 1,3,4,5,6-pentakisphosphate has not been identified)
Thermal stability: 30 °C (24 h, stable. The enzyme may be a 3-phytase, EC 3.1.3.8, or a 6-phytase, EC 3.1.3.26. The product of the hydrolysis of myo-inositol hexakisphosphate i.e. myo-inositol 1,2,3,4,5-pentakisphosphate or myo-inositol 1,3,4,5,6-pentakisphosphate has not been identified); 37 °C (24 h, stable. The enzyme may be a 3-phytase, EC 3.1.3.8, or a 6-phytase, EC 3.1.3.26. The product of the hydrolysis of myo-inositol hexakisphosphate i.e. myo-inositol 1,2,3,4,5-pentakisphosphate or myo-inositol 1,3,4,5,6-pentakisphosphate has not been identified); 45 °C (24 h, stable. The enzyme may be a 3-phytase, EC 3.1.3.8, or a 6-phytase, EC 3.1.3.26. The product of the hydrolysis of myo-inositol hexakisphosphate i.e. myo-inositol 1,2,3,4,5-pentakisphosphate or myo-inositol 1,3,4,5,6-pentakisphosphate has not been identified); 55 °C (24 h, 11% loss of activity in absence of stabilizing agent, 7% loss of activity in presence of 10 mM CaCl2, 3% loss of activity in presence of 10 mM glycine. The enzyme may be a 3-phytase, EC 3.1.3.8, or a 6-phytase, EC 3.1.3.26. The product of the hydrolysis of myo-inositol hexakisphosphate i.e. myo-inositol 1,2,3,4,5-pentakisphosphate or myo-inositol 1,3,4,5,6-pentakisphosphate has not been identified); 65 °C (half-life: 30 min in absence of stabilizing agent, 6 h in presence of 20 mM glycine, 2 h in presence of 10 mM CaCl2. The enzyme may be a 3-phytase, EC 3.1.3.8, or a 6-phytase, EC 3.1.3.26. The product of the hydrolysis of myo-inositol hexakisphosphate i.e. myo-inositol 1,2,3,4,5-pentakisphosphate or myo-inositol 1,3,4,5,6-pentakisphosphate has not been identified)
Purification: the enzyme may be a 3-phytase, EC 3.1.3.8, or a 6-phytase, EC 3.1.3.26. The product of the hydrolysis of myo-inositol hexakisphosphate i.e. myo-inositol 1,2,3,4,5-pentakisphosphate or myo-inositol 1,3,4,5,6-pentakisphosphate has not been identified

Lei, X.G.; Kim, T. Expression of microbial phytases in yeast systems and characterization of the recombinant enzymes (2005), Methods Biotechnol., 17, 209-224.
Organisms: Aspergillus niger
Protein: phyA (P34752) (3-phytase A precursor)
Post-translational modification: glycoprotein recombinant enzyme expressed in yeast is highly glycosylated
Cloning: expression in Pichia pastoris (constitutive or inducible) and Saccharomyces cerevisiae (inducible)
Purification: partial
Names used: 3-phytase A; PhyA phytase
Temperature Stability [°C]: 55 30 min, stable, enzyme expressed in Saccharomyces cerevisiae or Pichia pastoris; 65 30 min, enzyme expressed in Saccharomyces cerevisiae loses about 30% of initial activity, enzyme expressed in Pichia pastoris loses about 45% of initial activity
pH Optimum: 5 enzyme expressed in Saccharomyces cerevisiae
pH Range: 3.5 6 pH 3.5: about 40% of maximal activity, pH 6.0: about 80% of maximal activity, pH 6.5: about 30% of maximal activity. enzyme expressed in Saccharomyces cerevisiae

Silversides, F.G.; Scott, T.A.; Bedford, M.R. The effect of phytase enzyme and level on nutrient extraction by broilers (2004), Poult. Sci., 83, 985-989.
Organisms: Aspergillus niger
Stability: the enzyme is inactivated by pelleting above 80°C
Names used: Natuphos

Payne, R.L.; Lavergne, T.K.; Southern, L.L. A comparison of two sources of phytase in liquid and dry forms in broilers (2005), Poult. Sci., 84, 265-272.
Organisms: Aspergillus niger
Application: agriculture (the ability of the enzyme to liberate phytate-phosphate is similar when included in low Ca2+ and nonphytate phosphorus diets for broilers. Either source can be fed to commercial broilers to aid improving phytate-bound phosphate use)
Names used: Natuphos

Greiner, R. Purification and properties of a phytate-degrading enzyme from Pantoea agglomerans (2004), Protein J., 23, 567-576.
Organisms: Pantoea agglomerans
Natural substrates and products: D-glucose 1-phosphate + H2O -> D-glucose + phosphate (strong preference for glucose 1-phosphate over phytate, under physiological conditions glucose 1-phosphate is its most likely substrate)
Substrates and products: D-glucose 1-phosphate + H2O -> D-glucose + phosphate; myo-inositol hexakisphosphate + H2O -> ? + phosphate; p-nitrophenyl phosphate + H2O -> p-nitrophenol + phosphate
Inhibitors (-): Fe2+; Fe3+; myo-inositol hexakisphosphate (inhibition at substrate concentrations above 2.5 mM); Zn2+
KM: 0.26 mM for D-glucose 1-phosphate (37°C, pH 4.5); 0.34 mM for myo-inositol hexakisphosphate (37°C, pH 4.5); 12.4 mM for p-nitrophenyl phosphate (37°C, pH 4.5)
kcat: 8.2 s-1 for p-nitrophenyl phosphate (37°C, pH 4.5); 21 s-1 for myo-inositol hexakisphosphate (37°C, pH 4.5); 101 s-1 for D-glucose 1-phosphate (37°C, pH 4.5)
Specific activity: 23 µmol/min/mg
Localisation: periplasm
Subunits: monomer (1 * 42000, SDS-PAGE)
Molecular weight: 42000 Da (gel filtration)
pH optimum: 4.5
pH range: 3-7 (inactive below pH 3.0 or above pH 7.0)
Temperature optimum: 60 °C
pH stability: 1.5 (4°C, 24 h, 85% loss of activity); 2.5-7.5 (4°C, stable); 4.5 (4°C, 10 days, more than 95% of initial activity); 9 (4°C, 24 h, 70% loss of activity)
Thermal stability: 22 °C (half-life at room temperature is 10 days); 55 °C (90 min, no loss of activity at temperatures below); 60 °C (90 min, 13% loss of activity); 65 °C (10 min, 29% loss of activity)
Stability: 5-10% loss of activity after lyophilization; at protein concentrations below 0.05 mg/ml a rapid loss of stability occurs; no loss of activity after one freeze-thaw cycle
Storage: -20°C, enzyme retains about 95% of initial activity after 3 months; 4°C, protein concentration 0.1 mg/ml or greater, half-life is approximately 6 months; room temperature, protein concentration 0.1 mg/ml or greater, half-life is 10 days

Greiner, R. Degradation of myo-inositol hexakisphosphate by a phytate-degrading enzyme from Pantoea agglomerans (2004), Protein J., 23, 577-585.
Organisms: Pantoea agglomerans
Substrates and products: 1-L-myo-inositol 1,2,3,4,5-pentakisphosphate + H2O -> ?; 1-L-myo-inositol 1,2,3,5,6-pentakisphosphate + H2O -> ?; D-fructose 1,6-bisphosphate + H2O -> ?; D-fructose 1-phosphate + H2O -> D-fructose + phosphate; D-glucose 1-phosphate + H2O -> D-glucose + phosphate; D-glucose 6-phosphate + H2O -> D-glucose + phosphate; D-ribose 5-phosphate + H2O -> ?; no activity towards 1-L-myo-inositol 1,2,4,5,6-pentakisphosphate and 1-L-myo-inositol 1,2,5,6-tetrakisphosphate; myo-inositol hexakisphosphate + H2O -> 1-L-myo-inositol 1,2,4,5,6-pentakisphosphate + myo-inositol-1,2,5,6 tetrakisphosphate + phosphate
KM: 0.26 mM for D-glucose 1-phosphate (pH 5.5, 37°C); 0.34 mM for myo-inositol hexakisphosphate (pH 5.5, 37°C); 0.49 mM for 1-L-myo-inositol 1,2,3,4,5-pentakisphosphate (pH 5.5, 37°C); 0.51 mM for 1-L-myo-inositol 1,2,3,5,6-pentakisphosphate (pH 5.5, 37°C); 1.3 mM for D-glucose 6-phosphate (pH 5.5, 37°C); 1.9 mM for D-Fructose 1-phosphate (pH 5.5, 37°C); 2.2 mM for D-fructose 1,6-bisphosphate (pH 5.5, 37°C); 9.8 mM for D-ribose 5-phosphate (pH 5.5, 37°C)
kcat: 1.1 s-1 for D-ribose 5-phosphate (pH 5.5, 37°C); 1.1 s-1 for D-fructose 1,6-diphosphate (pH 5.5, 37°C); 1.6 s-1 for D-Fructose 1-phosphate (pH 5.5, 37°C); 2.9 s-1 for D-glucose 6-phosphate (pH 5.5, 37°C); 16 s-1 for 1-L-myo-inositol 1,2,3,4,5-pentakisphosphate (pH 5.5, 37°C); 16 s-1 for 1-L-myo-inositol 1,2,3,5,6-pentakisphosphate (pH 5.5, 37°C); 21 s-1 for myo-inositol hexakisphosphate (pH 5.5, 37°C); 101 s-1 for D-glucose 1-phosphate (pH 5.5, 37°C)

Liu, Q.; Huang, Q.; Lei, X.G.; Hao, Q. Crystallographic snapshots of Aspergillus fumigatus phytase, revealing its enzymatic dynamics (2004), Structure, 12, 1575-1583.
Organisms: Aspergillus fumigatus
Protein: The enzyme may be a 3-phytase (EC 3.1.3.8), or a 4-phytase (synonym 6-phytase, EC 3.1.3.26). The product of the hydrolysis of myo-inositol hexakisphosphate to 1D-myo-inositol 1,2,4,5,6-pentakisphosphate or alternatively 1D-myo-inositol 1,2,3,5,6-pentakisphosphate has not been identified.
Crystal structure: crystal structure at resolution higher than 1.7 A, native enzyme and enzyme in complex with P=4 at pH 5.5 and at pH 7.5. The enzyme may be a 3-phytase, EC 3.1.3.8, or a 6-phytase, EC 3.1.3.26. The product of the hydrolysis of myo-inositol hexakisphosphate i.e. myo-inositol 1,2,3,4,5-pentakisphosphate or myo-inositol 1,3,4,5,6-pentakisphosphate has not been identified

Chu, H.M.; Guo, R.T.; Lin, T.W.; Chou, C.C.; Shr, H.L.; Lai, H.L.; Tang, T.Y.; Cheng, K.J.; Selinger, B.L.; Wang, A.H. Structures of Selenomonas ruminantium phytase in complex with persulfated phytate: DSP phytase fold and mechanism for sequential substrate hydrolysis (2004), Structure, 12, 2015-2024.
Organisms: Selenomonas ruminantium
Protein: The enzyme may be a 3-phytase (EC 3.1.3.8), or a 4-phytase (synonym 6-phytase, EC 3.1.3.26). The product of the hydrolysis of myo-inositol hexakisphosphate to 1D-myo-inositol 1,2,4,5,6-pentakisphosphate or alternatively 1D-myo-inositol 1,2,3,5,6-pentakisphosphate has not been identified.
Inhibitors (-): myo-inositol hexasulfate (the enzyme may be a 3-phytase, EC 3.1.3.8, or a 6-phytase, EC 3.1.3.26. The product of the hydrolysis of myo-inositol hexakisphosphate (i.e. myo-inositol 1,2,3,4,5-pentakisphosphate) or myo-inositol 1,3,4,5,6-pentakisphosphate has not been identified)
Crystal structure: phytase in complex with persulfated phytate, determination of three different structures from three crystal forms: phytase alone, phytase bound with myo-inositol hexasulfate at a location slightly away from the active site and phytase bound with myo-inositol hexosulfate at the active site. The crystal structures reveal a phytase fold of the dual-specificity phosphatase type. The active site is locatewd near a conserved Cys241-containing P loop. The enzyme may be a 3-phytase, EC 3.1.3.8, or a 6-phytase, EC 3.1.3.26. The product of the hydrolysis of myo-inositol hexakisphosphate i.e. myo-inositol 1,2,3,4,5-pentakisphosphate or myo-inositol 1,3,4,5,6-pentakisphosphate has not been identified

Zhang, W.; Mullaney, E.J.; Lei, X.G. Adopting selected hydrogen bonding and ionic interactions from Aspergillus fumigatus phytase structure improves the thermostability of Aspergillus niger PhyA phytase (2007), Appl. Environ. Microbiol., 73, 3069-3076.
Organisms: Aspergillus fumigatus, Aspergillus niger
Substrates and products: myo-inositol hexakisphosphate + H2O -> 1-L-myo-inositol 1,2,4,5,6-pentakisphosphate + myo-inositol-1,2,5,6 tetrakisphosphate + phosphate [Aspergillus niger, Aspergillus fumigatus]
KM: 0.1064 mM for myo-inositol hexakisphosphate (mutant enzyme A58E/P65S/Q191R/T271R, at 37°C, in 0.2 M citrate buffer, pH 5.5) [Aspergillus niger]; 0.1304 mM for myo-inositol hexakisphosphate (mutant enzyme A58E/P65S, at 37°C, in 0.2 M citrate buffer, pH 5.5) [Aspergillus niger]; 0.154 mM for myo-inositol hexakisphosphate (mutant enzyme A58E/Q191R, at 37°C, in 0.2 M citrate buffer, pH 5.5) [Aspergillus niger]; 0.1623 mM for myo-inositol hexakisphosphate (mutant enzyme A58E/Q191R/T271R, at 37°C, in 0.2 M citrate buffer, pH 5.5) [Aspergillus niger]; 0.1675 mM for myo-inositol hexakisphosphate (wild type enzyme, at 37°C, in 0.2 M citrate buffer, pH 5.5) [Aspergillus niger]
Variants: A58E/P65S (increased activity at pH 5.5) [Aspergillus niger]; A58E/P65S/Q191R/T271R (increased activity and improved thermostability retaining 20% greater activity after being heated at 80°C for 10 min and has a 7°C higher melting temperature than that of wild type PhyA) [Aspergillus niger]; A58E/Q191R (increased activity at pH 5.5) [Aspergillus niger]; A58E/Q191R/T271R (increased activity at pH 5.5) [Aspergillus niger]; E35A (no activity) [Aspergillus niger]; E35A/R168A (no activity and decreased thermostability) [Aspergillus niger]; E35A/R168A/R248A (no activity and 25% loss of thermostability) [Aspergillus niger]; E35A/R248A (no activity and decreased thermostability) [Aspergillus niger]; R168A (no activity) [Aspergillus niger]; R168A/R248A (no activity and decreased thermostability) [Aspergillus niger]; R248A (no activity) [Aspergillus niger]
pH optimum: 2.5 [Aspergillus niger]; 2.5 (optima at pH 2.5 and 5.5) [Aspergillus fumigatus]; 5.5 [Aspergillus niger]; 5.5 (optima at pH 2.5 and 5.5) [Aspergillus fumigatus]
Temperature optimum: 55 °C [Aspergillus niger]
Thermal stability: 66.3 °C (the melting temperature of the wild type enzyme is 66.3°C) [Aspergillus niger]
Cloning: expressed in Pichia pastoris strain X33 [Aspergillus niger]
Purification: nickel-nitrilotriacetic acid metal affinity chromatography, DEAE cation-exchange chromatography, and Sephadex-100 gel filtration [Aspergillus niger]
Names used: Afp [Aspergillus fumigatus]; PhyA [Aspergillus niger]

Zhang, W.; Lei, X.G. Cumulative improvements of thermostability and pH-activity profile of Aspergillus niger PhyA phytase by site-directed mutagenesis (2008), Appl. Microbiol. Biotechnol., 77, 1033-1040.
Organisms: Aspergillus niger
Substrates and products: myo-inositol hexakisphosphate + H2O -> 1-L-myo-inositol 1,2,4,5,6-pentakisphosphate + myo-inositol-1,2,5,6 tetrakisphosphate + phosphate
KM: 0.0827 mM for myo-inositol hexakisphosphate (mutant enzyme A58E/P65S/Q191R/T271R/E228K, at pH 4.0); 0.0864 mM for myo-inositol hexakisphosphate (mutant enzyme A58E/P65S/Q191R/T271R/E228K/S149P, at pH 4.0); 0.0934 mM for myo-inositol hexakisphosphate (mutant enzyme A58E/P65S/Q191R/T271R/E228K/S149P/F131L/K112R/K195R, at pH 4.0); 0.1076 mM for myo-inositol hexakisphosphate (mutant enzyme A58E/P65S/Q191R/T271R/E228K/S149P, at pH 5.5); 0.1083 mM for myo-inositol hexakisphosphate (mutant enzyme A58E/P65S/Q191R/T271R/E228K, at pH 5.5); 0.1224 mM for myo-inositol hexakisphosphate (wild type enzyme, at pH 4.0); 0.1719 mM for myo-inositol hexakisphosphate (wild type enzyme, at pH 5.5); 0.3847 mM for myo-inositol hexakisphosphate (mutant enzyme A58E/P65S/Q191R/T271R/E228K/S149P/F131L/K112R/K195R, at pH 5.5)
Variants: A58E/P65S/Q191R/T271R (retains 20% greater activity after being heated at 80°C for 10 min and has 7°C higher melting temperature than that of the wild type enzyme); A58E/P65S/Q191R/T271R/E228K (pH-activity profile-improved mutant, optimum shift to pH 4.0, 64% increased specific activity at pH 3.5); A58E/P65S/Q191R/T271R/E228K/K300E (pH-activity profile-improved mutant, eliminates the activity dip at pH 3.5 shown in the wild type); A58E/P65S/Q191R/T271R/E228K/S149P (improved thermostability); A58E/P65S/Q191R/T271R/E228K/S149P/F131L (improved thermostability); A58E/P65S/Q191R/T271R/E228K/S149P/F131L/K112R (Although the substitution of K112R is supposed to create a new hydrogen bond with Y113 at a distance of 2.56 A, it does not offer extra benefit to thermostability); A58E/P65S/Q191R/T271R/E228K/S149P/F131L/K112R/K195R (27% increased specific activity at pH 5.5, 100% increased specific activity at pH 3.5); A58E/P65S/Q191R/T271R/E228K/S149P/F131L/K112R/K195R/K300E (33% decreased activity at pH 5.5, wild type specific activity at pH 3.5)
Cloning: expressed in Pichia pastoris strain X33
Purification: DEAE cation exchange chromatography and Sephadex100 gel filtration
Names used: PhyA

Ragon, M.; Aumelas, A.; Chemardin, P.; Galvez, S.; Moulin, G.; Boze, H. Complete hydrolysis of myo-inositol hexakisphosphate by a novel phytase from Debaryomyces castellii CBS 2923 (2008), Appl. Microbiol. Biotechnol., 78, 47-53.
Organisms: Debaryomyces castellii, Debaryomyces castellii CBS 2923
Substrates and products: 3-phosphoglycerate + H2O -> glycerate + phosphate (95% activity compared to myo-inositol hexakisphosphate) [Debaryomyces castellii, Debaryomyces castellii CBS 2923]; ADP + H2O -> AMP + phosphate (120% activity compared to myo-inositol hexakisphosphate) [Debaryomyces castellii]; alpha-glycerophosphate + H2O -> glycerol + phosphate (78% activity compared to myo-inositol hexakisphosphate) [Debaryomyces castellii]; AMP + H2O -> adenosine + phosphate (50% activity compared to myo-inositol hexakisphosphate) [Debaryomyces castellii, Debaryomyces castellii CBS 2923]; ATP + H2O -> ADP + phosphate (133% activity compared to myo-inositol hexakisphosphate) [Debaryomyces castellii]; D-fructose 6-phosphate + H2O -> D-fructose + phosphate (35% activity compared to myo-inositol hexakisphosphate) [Debaryomyces castellii, Debaryomyces castellii CBS 2923]; D-glucose 6-phosphate + H2O -> D-glucose + phosphate (82% activity compared to myo-inositol hexakisphosphate) [Debaryomyces castellii]; inositol 1-monophosphate + H2O -> inositol + phosphate (58% activity compared to myo-inositol hexakisphosphate) [Debaryomyces castellii]; inositol 2-monophosphate + H2O -> inositol + phosphate (84% activity compared to myo-inositol hexakisphosphate) [Debaryomyces castellii]; myo-inositol hexakisphosphate + H2O -> 1-L-myo-inositol 1,2,4,5,6-pentakisphosphate + myo-inositol-1,2,5,6 tetrakisphosphate + phosphate (100% activity) [Debaryomyces castellii]; p-nitrophenyl phosphate + H2O -> p-nitrophenol + phosphate (135% activity compared to myo-inositol hexakisphosphate) [Debaryomyces castellii, Debaryomyces castellii CBS 2923]; phosphoenolpyruvate + H2O -> pyruvate + phosphate (130% activity compared to myo-inositol hexakisphosphate) [Debaryomyces castellii, Debaryomyces castellii CBS 2923]
Inhibitors (-): Ca2+ (5 mM, 10% decreased activity, although calcium has no direct influence on enzymatic activity, it plays a crucial protective role, since in the absence of calcium, the denaturation of the enzyme is complete after 1 h at 66.5°C) [Debaryomyces castellii]; Fe2+ (5 mM, 10% decreased activity) [Debaryomyces castellii]; Mn2+ (5 mM, 71% decreased activity) [Debaryomyces castellii]
KM: 0.532 mM for myo-inositol hexakisphosphate (in 200 mM sodium acetate buffer, 1 mM CaCl2, pH 4.0 at 37°C) [Debaryomyces castellii]; 2.27 mM for p-nitrophenyl phosphate (in 200 mM sodium acetate buffer, 1 mM CaCl2, pH 4.0 at 37°C) [Debaryomyces castellii]
kcat: 44.2 s-1 for p-nitrophenyl phosphate (in 200 mM sodium acetate buffer, 1 mM CaCl2, pH 4.0, at 37°C) [Debaryomyces castellii]; 51.2 s-1 for myo-inositol hexakisphosphate (in 200 mM sodium acetate buffer, 1 mM CaCl2, pH 4.0, at 37°C) [Debaryomyces castellii]
Specific activity: 157.4 µmol/min/mg (purified extract, at pH 4.0) [Debaryomyces castellii]
Post-translational modification: glycoprotein (28.8% glycosylation) [Debaryomyces castellii]
Molecular weight: 51000 Da (SDS-PAGE, after deglycosylation) [Debaryomyces castellii]; 52980 Da (mass spectrometry analysis, after deglycosylation) [Debaryomyces castellii]; 74460 Da (mass spectrometry analysis, with 28.8% glycosylation) [Debaryomyces castellii]; 77000 Da (SDS-PAGE, with 28.8% glycosylation) [Debaryomyces castellii]
pH optimum: 4-4.5 [Debaryomyces castellii]
pH range: 2.5-6.5 [Debaryomyces castellii]
Temperature optimum: 55-60 °C [Debaryomyces castellii]
pH stability: 3-7 (no denaturation is observed for pH values between 5.0 and 7.0 after 67 days of storage at -20°C, whereas the phytase is denatured for pH values lower than 5.0, for pH values ranging from 3.0 to 7.0, the enzyme retains 80 to 100% of its activity after incubation at 40°C for 1 h) [Debaryomyces castellii]
Thermal stability: 70 °C (70% loss of activity after 1 h at 70°C) [Debaryomyces castellii]
Storage: 60°C, in water, 1 h, remains stable [Debaryomyces castellii]; 66°C, in sodium acetate buffer (125 mM, pH 4.0), 1 h, remains stable [Debaryomyces castellii]
Purification: HiPrep Phenyl FF column chromatography [Debaryomyces castellii]
Names used: 3-phytase [Debaryomyces castellii]; myo-inositol hexakisphosphate 3-phosphohydrolase [Debaryomyces castellii]; PhyA [Debaryomyces castellii]

Liebert, F.; Portz, L. Different sources of microbial phytase in plant based low phosphorus diets for Nile tilapia Oreochromis niloticus may provide different effects on phytate degradation (2007), Aquaculture, 267, 292-299.
Organisms: Ogataea angusta
Substrates and products: myo-inositol hexakisphosphate + H2O -> 1-L-myo-inositol 1,2,4,5,6-pentakisphosphate + myo-inositol-1,2,5,6 tetrakisphosphate + phosphate
Names used: experimental phytase SP 1002; phytase A; Ronozyme P (commercial preparation)

Oh, B.C.; Kim, M.H.; Yun, B.S.; Choi, W.C.; Park, S.C.; Bae, S.C.; Oh, T.K. Ca(2+)-inositol phosphate chelation mediates the substrate specificity of beta-propeller phytase (2006), Biochemistry, 45, 9531-9539.
Organisms: Bacillus amyloliquefaciens, Bacillus amyloliquefaciens DS11
Substrates and products: myo-inositol 1,2,4,5,6-pentakisphosphate + H2O -> myo-inositol-2,4,5,6 tetrakisphosphate + phosphate [Bacillus amyloliquefaciens, Bacillus amyloliquefaciens DS11]; myo-inositol 2,4,5,6-tetrakisphosphate + H2O -> myo-inositol 2,4,6-trisphosphate + phosphate [Bacillus amyloliquefaciens, Bacillus amyloliquefaciens DS11]; myo-inositol hexakisphosphate + H2O -> myo-inositol 1,2,4,5,6-pentakisphosphate + phosphate [Bacillus amyloliquefaciens, Bacillus amyloliquefaciens DS11]
Metals and ions: Ca2+ (1.0 mM, required for activity) [Bacillus amyloliquefaciens]
Inhibitors (-): Ca2+ (decreases activity below 0.1 mM or above 2 mM) [Bacillus amyloliquefaciens]
Cloning: expressed in Escherichia coli strain BL21(DE3) [Bacillus amyloliquefaciens]
Purification: Ni-NTA superflow resin column chromatography and HiLoad 16/10 phenyl Sepharose column chromatography [Bacillus amyloliquefaciens]
Names used: beta-propeller phytase (beta-propeller phytase has substrate specificity for myo-inositol hexakisphosphate and yields a myo-inositol trisphosphate and three phosphate groups as the final products) [Bacillus amyloliquefaciens]

Martin, J.A.; Murphy, R.A.; Power, R.F. Purification and physico-chemical characterisation of genetically modified phytases expressed in Aspergillus awamori (2006), Biores. Technol., 97, 1703-1708.
Organisms: Aspergillus awamori, Aspergillus sp., Aspergillus niger
Protein: variant ficuum [Aspergillus niger]
Substrates and products: myo-inositol hexakisphosphate + H2O -> 1-L-myo-inositol 1,2,4,5,6-pentakisphosphate + myo-inositol-1,2,5,6 tetrakisphosphate + phosphate [Aspergillus niger, Aspergillus sp., Aspergillus awamori]
Post-translational modification: glycoprotein [Aspergillus niger, Aspergillus sp., Aspergillus awamori]
Molecular weight: 66000 Da (SDS-PAGE) [Aspergillus niger]; 70000 Da (SDS-PAGE, wild type enzyme PyhA) [Aspergillus awamori]; 84000 Da (SDS-PAGE) [Aspergillus sp.]; 84000 Da (SDS-PAGE, recombinant enzyme pGP209) [Aspergillus awamori]
Temperature optimum: 50 °C [Aspergillus sp.]; 55 °C [Aspergillus niger]; 55 °C (recombinant enzyme pGP209) [Aspergillus awamori]; 60 °C (wild type PhyA) [Aspergillus awamori]
Thermal stability: 50-70 °C (the enzyme denatures at temperatures of 50°C or above, when the temperature is reduced again the protein refolds almost entirely into a fully active, native conformation, the activity is negligible at 70°C) [Aspergillus niger, Aspergillus sp., Aspergillus awamori]
Cloning: expressed in Aspergillus awamori strains pGP209 and pGF11 [Aspergillus awamori]
Purification: Sephadex G-100 gel filtration and DEAE-Sepharose CL-6B anion exchange column chromatography [Aspergillus awamori]
Renaturation: the enzyme denatures at temperatures of 50°C or above, when the temperature is reduced again the protein refolds almost entirely into a fully active, native conformation [Aspergillus niger, Aspergillus sp., Aspergillus awamori]
Names used: Allzyme (commercial preparation) [Aspergillus sp.]; Natuphos (commercial preparation) [Aspergillus niger]; pGF11 phytase (recombinant enzyme) [Aspergillus awamori]; pGP209 phytase (recombinant enzyme) [Aspergillus awamori]; PhyA [Aspergillus awamori]

Singh, B.; Satyanarayana, T. Phytase production by a thermophilic mould Sporotrichum thermophile in solid state fermentation and its potential applications (2008), Biores. Technol., 99, 824-830.
Organisms: Thermothelomyces heterothallicus, Thermothelomyces heterothallicus BJTLR50
Substrates and products: myo-inositol hexakisphosphate + H2O -> 1-L-myo-inositol 1,2,4,5,6-pentakisphosphate + myo-inositol-1,2,5,6 tetrakisphosphate + phosphate [Thermothelomyces heterothallicus, Thermothelomyces heterothallicus BJTLR50]
Activators (+): wheat bran (leads to sustained secretion of phytase) [Thermothelomyces heterothallicus]
Names used: myo-inositol hexaphosphate phosphohydrolase [Thermothelomyces heterothallicus]; PhyA [Thermothelomyces heterothallicus]

Hamada, A.; Yamaguchi, K.; Harada, M.; Horiguchi, K.; Takahashi, T.; Honda, H. Recombinant, rice-produced yeast phytase shows the ability to hydrolyze phytate derived from seed-based feed, and extreme stability during ensilage treatment (2006), Biosci. Biotechnol. Biochem., 70, 1524-1527.
Organisms: Schwanniomyces occidentalis
Cloning: expressed in Oryza sativa leaves

In, M.; Kim, K.; Oh, N. Phytate degradation by immobilized Saccharomyces cerevisiae phytase in soybean-curd whey (2007), Biotechnol. Bioprocess Eng., 12, 348-353.
Organisms: Saccharomyces cerevisiae, Saccharomyces cerevisiae CY
Substrates and products: myo-inositol hexakisphosphate + H2O -> 1-L-myo-inositol 1,2,4,5,6-pentakisphosphate + myo-inositol-1,2,5,6 tetrakisphosphate + phosphate [Saccharomyces cerevisiae, Saccharomyces cerevisiae CY]
pH optimum: 3.5 [Saccharomyces cerevisiae]
pH range: 2.5-3.5 (immobilized enzyme) [Saccharomyces cerevisiae]; 3-3.5 (free enzyme) [Saccharomyces cerevisiae]
Temperature optimum: 40 °C (free enzyme) [Saccharomyces cerevisiae]; 50 °C (immobilized enzyme) [Saccharomyces cerevisiae]
Thermal stability: 70 °C (at 70°C the activity of the immobilized enzyme remains around 45%, whereas no activity is detected for the free enzyme) [Saccharomyces cerevisiae]

Elkhalil, E.A.; Maenner, K.; Borriss, R.; Simon, O. In vitro and in vivo characteristics of bacterial phytases and their efficacy in broiler chickens (2007), Br. Poult. Sci., 48, 64-70.
Organisms: Aspergillus ficuum, Klebsiella sp., Klebsiella sp. ASR1, Bacillus amyloliquefaciens, Bacillus amyloliquefaciens DSM 7
Protein: strain DSM7 [Bacillus amyloliquefaciens, Bacillus amyloliquefaciens DSM 7]
Substrates and products: myo-inositol hexakisphosphate + H2O -> 1-L-myo-inositol 1,2,4,5,6-pentakisphosphate + myo-inositol-1,2,5,6 tetrakisphosphate + phosphate [Bacillus amyloliquefaciens, Klebsiella sp., Aspergillus ficuum, Klebsiella sp. ASR1, Bacillus amyloliquefaciens DSM 7]; p-nitrophenyl phosphate + H2O -> p-nitrophenol + phosphate (the enzyme shows 22.5% activity towards p-nitrophenyl phosphate compared to myo-inositol hexakisphosphate) [Bacillus amyloliquefaciens, Klebsiella sp., Aspergillus ficuum, Klebsiella sp. ASR1, Bacillus amyloliquefaciens DSM 7]
Inhibitors (-): pancreatin (34.2% residual activity after 1 h incubation with pancreatin at 40°C) [Aspergillus ficuum]; Pepsin (40.8% residual activity after 1 h incubation with pepsin at 40°C) [Aspergillus ficuum]; Pepsin (32.4% residual activity after 1 h incubation with pepsin at 40°C) [Bacillus amyloliquefaciens]; Pepsin (86.7% residual activity after 1 h incubation with pepsin at 40°C) [Klebsiella sp.]
pH optimum: 5 [Klebsiella sp.]; 5.5 [Aspergillus ficuum]; 7-7.5 [Bacillus amyloliquefaciens]
pH range: 4.5-5.5 [Klebsiella sp., Aspergillus ficuum]
Temperature optimum: 50 °C [Klebsiella sp., Aspergillus ficuum]; 55 °C [Bacillus amyloliquefaciens]
Thermal stability: 60 °C (loses about 10% of the original activity after 1 h at 60°C) [Bacillus amyloliquefaciens]; 60 °C (loses about 50% of the original activity after 1 h at 60°C) [Aspergillus ficuum]; 60 °C (loses about 94% of the original activity after 1 h at 60°C) [Klebsiella sp.]
Cloning: expressed in Aspergillus niger [Aspergillus ficuum]; expressed in Escherichia coli strain DH5alpha [Klebsiella sp.]
Names used: Natuphos (commercial preparation) [Aspergillus ficuum]

Wang, Y.; Gao, X.; Su, Q.; Wu, W.; An, L. Cloning, expression, and enzyme characterization of an acid heat-stable phytase from Aspergillus fumigatus WY-2 (2007), Curr. Microbiol., 55, 65-70.
Organisms: Aspergillus fumigatus, Aspergillus fumigatus WY-2
Protein: Q5XNQ9 (3-phytase A precursor) [Aspergillus fumigatus, Aspergillus fumigatus WY-2]
Substrates and products: myo-inositol hexakisphosphate + H2O -> 1-L-myo-inositol 1,2,4,5,6-pentakisphosphate + myo-inositol-1,2,5,6 tetrakisphosphate + phosphate [Aspergillus fumigatus, Aspergillus fumigatus WY-2]
Metals and ions: Ca2+ (1 mM, slight stimulatory effect) [Aspergillus fumigatus]; Co2+ (1 mM, slight stimulatory effect) [Aspergillus fumigatus]; K+ (1 mM, slight stimulatory effect) [Aspergillus fumigatus]; Mg2+ (1 mM, slight stimulatory effect) [Aspergillus fumigatus]; Mn2+ (1 mM, slight stimulatory effect) [Aspergillus fumigatus]
Inhibitors (-): Al3+ (1 mM, inhibitive effect) [Aspergillus fumigatus]; Cu2+ (1 mM, inhibitive effect) [Aspergillus fumigatus]; Fe3+ (1 mM, inhibitive effect) [Aspergillus fumigatus]; Zn2+ (1 mM, inhibitive effect) [Aspergillus fumigatus]
KM: 0.114 mM for myo-inositol hexakisphosphate (in 200 mM sodium acetate buffer (pH 5.5), at 37°C) [Aspergillus fumigatus]
kcat: 102 s-1 for myo-inositol hexakisphosphate [Aspergillus fumigatus]
Molecular weight: 88000 Da (SDS-PAGE) [Aspergillus fumigatus]
pH optimum: 5.5 [Aspergillus fumigatus]
Temperature optimum: 55 °C [Aspergillus fumigatus]
pI: 5.95 (theoretical value) [Aspergillus fumigatus]
pH stability: 2 (very stable at the low pH, losing no activity when incubated at pH 2.0 for 4 h) [Aspergillus fumigatus]; 7 (displays a sharp decline in the activity as the pH moves toward the neutral range, and maintains negligible activity beyond pH 7.0) [Aspergillus fumigatus]
Thermal stability: 90 °C (high ability to resist heat inactivation, after being exposed to 90°C for 15 min, the recombinant enzyme in crude and purified form retains 42% and 43.7% of the initial enzyme activity, respectively) [Aspergillus fumigatus]
Stability: incubated with pepsin at 37°C for 2 h at the ratio (pepsin/phytase, wt/wt) of 0.1, the enzyme still retains 90.1% residual activity [Aspergillus fumigatus]
Cloning: expressed in Pichia pastoris strain GS115 [Aspergillus fumigatus]
Purification: Q-DEAE-Sepharose column chromatography [Aspergillus fumigatus]
Names used: myo-inositol hexakiphosphate phosphohydrolase [Aspergillus fumigatus]